Mlf2 (MGI:MGI:1353554)
GO-CAM causal activity model. Organism: Mus musculus.

Annotated activities:
- Mlf2 has protein binding; input Rfx4 [PMID 18218630]
Other statements:
- Mlf2 (located in nucleus) [PMID 25446099]